# SOX9 (SRY-box 9)

Organism: Gallus gallus
Source: PhosphoSitePlus regulatory sites

Modified sites with a known effect (2):
- S64 phosphorylation: DPDLKKEsDEDKFPV | domain Sox_N | function: sumoylation | process: signaling pathway regulation | note: induce NCC delamination | PMID 23382206
- S181 phosphorylation: YQPRRRKsVKNGQSE | function: sumoylation | process: signaling pathway regulation | note: induce NCC delamination | PMID 23382206

Protein type: DNA-binding; Transcription factor
UniProt: P48434
